MNXR106058: Resistance-Nodulation-Cell Division (RND)

Reaction: hydrogencarbonate (MNXM1094693) [side 1] + 2,4-dinitrophenyl-S-glutathione (MNXM1101886) [side 1] + taurocholate (MNXM1104296) [side 2] = hydrogencarbonate (MNXM1094693) [side 2] + 2,4-dinitrophenyl-S-glutathione (MNXM1101886) [side 2] + taurocholate (MNXM1104296) [side 1]
Mass and charge balanced. Transport between compartments.
EC numbers: 2.A.60.1.14

The same reaction in each source database:
- BiGG r2161 (Resistance-Nodulation-Cell Division (RND)): Taurocholic acid C26H45NO7S [cytosol] + Bicarbonate [extracellular] + S-glutathionyl-2-4-dinitrobenzene [extracellular] = Bicarbonate [cytosol] + Taurocholic acid C26H45NO7S [extracellular] + S-glutathionyl-2-4-dinitrobenzene [cytosol]
- VMH r2161: Bicarbonate [cytosol] + taurocholate [extracellular] + 1-(S-Glutathionyl)-2,4-Dinitrobenzene [cytosol] => Bicarbonate [extracellular] + taurocholate [cytosol] + 1-(S-Glutathionyl)-2,4-Dinitrobenzene [extracellular]
